References for The Low Affinity Ca2+ Channel (LACC) Family (TC 1.A.81)

Cavinder, B. and F. Trail. (2012). Role of Fig1, a component of the low-affinity calcium uptake system, in growth and sexual development of filamentous fungi. Eukaryot. Cell. 11: 978-988.
Muller, E.M., N.A. Mackin, S.E. Erdman, and K.W. Cunningham. (2003). Fig1p facilitates Ca2+ influx and cell fusion during mating of Saccharomyces cerevisiae. J. Biol. Chem. 278: 38461-38469.
Palma-Guerrero J., Zhao J., Goncalves AP., Starr TL. and Glass NL. (2015). Identification and characterization of LFD-2, a predicted fringe protein required for membrane integrity during cell fusion in neurospora crassa. Eukaryot Cell. 14(3):265-77.
Yang, M., A. Brand, T. Srikantha, K.J. Daniels, D.R. Soll, and N.A. Gow. (2011). Fig1 facilitates calcium influx and localizes to membranes destined to undergo fusion during mating in Candida albicans. Eukaryot. Cell. 10: 435-444.